Chlorophyll biosynthesis (light-independent) in Zygnema circumcarinatum (Green alga)

Class: Porphyrin-containing compound metabolism

Member: Light-independent protochlorophyllide reductase subunit B, gene chlB, UniProt Q32RP9, EC 1.3.7.7
  chlorophyllide a + oxidized 2[4Fe-4S]-[ferredoxin] + 2 ADP + 2 phosphate = protochlorophyllide a + reduced 2[4Fe-4S]-[ferredoxin] + 2 ATP + 2 H2O [RHEA:28202]
  Cofactors: [4Fe-4S] cluster
  Location: Plastid, chloroplast
  Function: Component of the dark-operative protochlorophyllide reductase (DPOR) that uses Mg-ATP and reduced ferredoxin to reduce ring D of protochlorophyllide (Pchlide) to form chlorophyllide a (Chlide). This reaction is light-independent. The NB-protein (ChlN-ChlB) is the catalytic component of the complex.
  Evidence for the pathway: by sequence model
Member: Light-independent protochlorophyllide reductase iron-sulfur ATP-binding protein, gene chlL, UniProt Q32RK7, EC 1.3.7.7
  chlorophyllide a + oxidized 2[4Fe-4S]-[ferredoxin] + 2 ADP + 2 phosphate = protochlorophyllide a + reduced 2[4Fe-4S]-[ferredoxin] + 2 ATP + 2 H2O [RHEA:28202]
  Cofactors: [4Fe-4S] cluster
  Location: Plastid, chloroplast
  Function: Component of the dark-operative protochlorophyllide reductase (DPOR) that uses Mg-ATP and reduced ferredoxin to reduce ring D of protochlorophyllide (Pchlide) to form chlorophyllide a (Chlide). This reaction is light-independent. The L component serves as a unique electron donor to the NB-component of the complex, and binds Mg-ATP.
  Evidence for the pathway: by sequence model
Member: Light-independent protochlorophyllide reductase subunit N, gene chlN, UniProt Q32RK6, EC 1.3.7.7
  chlorophyllide a + oxidized 2[4Fe-4S]-[ferredoxin] + 2 ADP + 2 phosphate = protochlorophyllide a + reduced 2[4Fe-4S]-[ferredoxin] + 2 ATP + 2 H2O [RHEA:28202]
  Cofactors: [4Fe-4S] cluster
  Location: Plastid, chloroplast
  Function: Component of the dark-operative protochlorophyllide reductase (DPOR) that uses Mg-ATP and reduced ferredoxin to reduce ring D of protochlorophyllide (Pchlide) to form chlorophyllide a (Chlide). This reaction is light-independent. The NB-protein (ChlN-ChlB) is the catalytic component of the complex.
  Evidence for the pathway: by sequence model
